# polyvinyl alcohol dehydrogenase (cytochrome)
KEGG ortholog K05889
Symbol: pvadh
EC: 1.1.2.6

Reactions catalysed:
  Polyvinyl alcohol + Ferricytochrome c <=> Oxidized polyvinyl alcohol + Ferrocytochrome c + H+ (R03136)

Functional classification:
  KEGG Orthology (KO) > Not Included in Pathway or Brite > Unclassified: metabolism > Enzymes with EC numbers
  Enzymes > 1. Oxidoreductases > 1.1  Acting on the CH-OH group of donors > 1.1.2  With a cytochrome as acceptor > 1.1.2.6  polyvinyl alcohol dehydrogenase (cytochrome)

References:
  Hirota-Mamoto R et al. Cloning and expression of the gene for periplasmic poly(vinyl alcohol) dehydrogenase from Sphingomonas sp. strain 113P3, a novel-type quinohaemoprotein alcohol dehydrogenase. Microbiology 152:1941-9 (2006) doi:10.1099/mic.0.28848-0
